SPATC1L
Organism: Homo sapiens
Identifier: Q9H0A9
Protein name: Speriolin-like protein

Regulation collected from pathway and interaction resources:
- AR (Androgen receptor) regulates transcription of SPATC1L [HTRIdb; PMID 20610535]
- E2F4 (Transcription factor E2F4) regulates transcription of SPATC1L [HTRIdb; PMID 17531812]
- Binding partners, no direction known: FSD2 [HuRI, IntAct; PMID 25416956]; PARN [HPRD, SPIKE; PMID 15231747, 17145710]

Intercellular roles and location: intracellular